Pathway figure: P-Coumaroyl-CoA Biosensor for Dynamic Regulation of Naringenin Biosynthesis in Saccharomyces cerevisiae
Paper: A p-Coumaroyl-CoA Biosensor for Dynamic Regulation of Naringenin Biosynthesis in Saccharomyces cerevisiae. Dany Liu, et al. ACS Synth Biol. 2022 Oct 21;11(10):3228-3238. PMC9594313, F5

Caption: Dynamic regulation of 4CL in the naringenin synthetic pathway. The strain contains one copy of 4CL, four copies of CHS, and four copies of CHI for naringenin production from supplemented p-coumarate and malonate. Malonyl-CoA is produced endogenously by Acc1-catalyzed carboxylation of acetyl-CoA. A malonate transporter, SpMae1, and malonyl-CoA synthetase, RtMatB, were introduced for malonate assimilation to further increase the malonyl-CoA supply. The transcriptional repressor FapR was utilized to regulate 4CL expression in response to intracellular malonyl-CoA levels, while CouR was employed for indirect control of 4CL expression through FapR, in feedback to p-coumaroyl-CoA concentrations in the cell.
